Reaction: methylmalonyl-CoA + H(+) = propanoyl-CoA + CO2
Mass and charge balanced.
Compounds:
- methylmalonyl-CoA (MNXM1107905; chebi:59916), C25H35N7O19P3S, charge -5, SMILES CC(C(=O)[O-])C(=O)SCCNC(=O)CCNC(=O)[C@H](O)C(C)(C)COP(=O)([O-])OP(=O)([O-])OC[C@H]1O[C@@H](N2C=NC3=C2N=CN=C3N)[C@H](O)[C@@H]1OP(=O)([O-])[O-]
- H(+) (MNXM1; mnx:PROTON), H, charge 1, SMILES [H+]
- propanoyl-CoA (MNXM1364266; chebi:57392), C24H36N7O17P3S, charge -4, SMILES CCC(=O)SCCNC(=O)CCNC(=O)[C@H](O)C(C)(C)COP(=O)([O-])OP(=O)([O-])OC[C@H]1O[C@@H](N2C=NC3=C2N=CN=C3N)[C@H](O)[C@@H]1OP(=O)([O-])[O-]
- CO2 (MNXM13; chebi:16526), CO2, charge 0, SMILES O=C=O

The same reaction in each source database:
- KEGG: Methylmalonyl-CoA <=> Propanoyl-CoA + CO2
- SABIO-RK: 2-Methylmalonyl-CoA = CO2 + Propanoyl-CoA
- ModelSEED: H+ + Methylmalonyl-CoA = CO2 + Propionyl-CoA

Names: methylmalonyl-CoA carboxy-lyase; Methylmalonyl-CoA carboxy-lyase; R05373; carboxymethylproline synthase; malonyl-CoA decarboxylase
EC numbers: 2.3.1.226 (carboxymethylproline synthase); 4.1.1.9 (malonyl-CoA decarboxylase)
Source identifiers: KEGG R05373, SABIO-RK 4979, ModelSEED rxn03674
MetaNetX MNXR191991
